HDG1, homeodomain GLABROUS 1 (Arabidopsis thaliana)
===================================================

Lipid-related gene in the LIPID MAPS Proteome Database (LMP010473). Gene ID 825287. UniProt Q9M2E8.

Synonyms: HD-GL2-1; HDG1; homeodomain GLABROUS 1; HOMEODOMAIN-GLABRA2 1
Alternate names: homeodomain GLABROUS 1
Summary: Encodes a homeobox-leucine zipper family protein belonging to the HD-ZIP IV family.
Function: Probable transcription factor. {ECO:0000250}.
Similarity: Belongs to the HD-ZIP homeobox family. Class IV subfamily. {ECO:0000305}.
Similarity: Contains 1 homeobox DNA-binding domain. {ECO:0000255 PROSITE-ProRule:PRU00108}.
Similarity: Contains 1 START domain. {ECO:0000255 PROSITE- ProRule:PRU00197}.
Subcellular Location: Nucleus {ECO:0000305}.
Tissue Specificity: Expressed in trichomes forming at the base of young leaves, in endodermal cell lines around emergent lateral roots and in the epidermal layer of the stamen filament. {ECO:0000269 PubMed:16778018}.
GO function: lipid binding (IEA); sequence-specific DNA binding (IEA); sequence-specific DNA binding transcription factor activity (ISS)
GO process: maintenance of floral organ identity (IGI); transcription, DNA-templated (IEA)
GO component: nucleus (IEA)
Domains: Homeobox domain; Homeobox, conserved site; Homeodomain-like; START_lipid-bd_dom